Relations of Homo sapiens RNA45SN4 in Comparative Toxicogenomics Database, through Pathway Commons

RNA45SN4 is affected by formaldehyde [PMID 27664576]; valproic acid [PMID 28001369].